Pathway figure: Suppressor of Cytokine Signaling Proteins 3 and 5 Potentially Delineate Polarization of Th cells in Chronic Rhinosinusitis
Paper: Suppressor of Cytokine Signaling Proteins 3 and 5 Potentially Delineate Polarization of Th cells in Chronic Rhinosinusitis. Babak Ghalehbaghi, et al. Yale J Biol Med. 2024 Jun;97(2):165-177. PMC11202107, F1
Automatic matches of the figure's words to Homo sapiens gene names (unchecked): EOS, GATA3, SOCS3, STAT6, SOCS5, STAT4, IL4R, JAK1, JAK2, JAK3, TYK2, IL6, STAT3

Caption: Graphical Abstract. SOCS proteins inhibit JAK-STAT pathway. SOCS3 potentially differentiates naïve Th cells into Th2 cells in CRSwNP but SOCS5 differentiates naïve Th cells into Th1 cells in CRSsNP. SOCS modulation may affect T cell polarization from Th1 to Th2 cells and vice versa.
